Organism: Campylobacter jejuni subsp. jejuni serotype O:2 (strain ATCC 700819 / NCTC 11168)

Sub-pathway: lipid IV(A) from (3R)-3-hydroxytetradecanoyl-[acyl-carrier-protein] and UDP-N-acetyl-alpha-D-glucosamine
Step 1 of 6: Acyl-[acyl-carrier-protein]--UDP-N-acetylglucosamine O-acyltransferase, gene lpxA (Cj0274), UniProt Q9PIM1, EC 2.3.1.129
  a (3R)-hydroxyacyl-[ACP] + UDP-N-acetyl-alpha-D-glucosamine = a UDP-3-O-[(3R)-3-hydroxyacyl]-N-acetyl-alpha-D-glucosamine + holo-[ACP] [RHEA:67812]
  Location: Cytoplasm
  Function: Involved in the biosynthesis of lipid A, a phosphorylated glycolipid that anchors the lipopolysaccharide to the outer membrane of the cell.
  Evidence for the pathway: by sequence model
Step 2 of 6: UDP-3-O-acyl-N-acetylglucosamine deacetylase, gene lpxC (Cj0132), UniProt Q9PIZ5, EC 3.5.1.108
  a UDP-3-O-[(3R)-3-hydroxyacyl]-N-acetyl-alpha-D-glucosamine + H2O = a UDP-3-O-[(3R)-3-hydroxyacyl]-alpha-D-glucosamine + acetate [RHEA:67816]
  Cofactors: Zn(2+)
  Evidence for the pathway: by sequence model
Step 6 of 6: Tetraacyldisaccharide 4'-kinase, gene lpxK (Cj0811), UniProt Q9PPA9, EC 2.7.1.130
  a lipid A disaccharide + ATP = a lipid IVA + ADP + H(+) [RHEA:67840]
  Function: Transfers the gamma-phosphate of ATP to the 4'-position of a tetraacyldisaccharide 1-phosphate intermediate (termed DS-1-P) to form tetraacyldisaccharide 1,4'-bis-phosphate (lipid IVA).
  Evidence for the pathway: by sequence model

Pathway: lipid IV(A) biosynthesis (glycolipid biosynthesis) in Campylobacter jejuni subsp. jejuni serotype O:2 (strain ATCC 700819 / NCTC 11168).
